MNXR204898: reaction in the MetaNetX namespace

Reaction: UDP-N-acetyl-alpha-D-galactosamine + Ganglioside GM3 (d18:1/12:0) = UDP + Ganglioside GM2 (d18:1/12:0) + H(+)
Mass and charge balanced.
Compounds:
- UDP-N-acetyl-alpha-D-galactosamine (MNXM1100890; chebi:67138), C17H25N3O17P2, charge -2, SMILES CC(=O)N[C@H]1[C@@H](OP(=O)([O-])OP(=O)([O-])OC[C@H]2O[C@@H](N3C=CC(=O)NC3=O)[C@H](O)[C@@H]2O)O[C@H](CO)[C@H](O)[C@@H]1O
- Ganglioside GM3 (d18:1/12:0) (MNXM1371873; hmdb:HMDB0004842), C53H96N2O21, charge 0, SMILES CCCCCCCCCCCCC/C=C/[C@@H](O)[C@H](CO[C@@H]1O[C@H](CO)[C@@H](O[C@@H]2O[C@H](CO)[C@H](O)[C@H](O[C@]3(C(=O)O)C[C@H](O)[C@@H](NC(C)=O)C([C@H](O)[C@H](O)CO)O3)[C@H]2O)[C@H](O)C1O)NC(=O)CCCCCCCCCCC
- UDP (MNXM1102128; chebi:58223), C9H11N2O12P2, charge -3, SMILES O=C1C=CN([C@@H]2O[C@H](COP(=O)([O-])OP(=O)([O-])[O-])[C@@H](O)[C@H]2O)C(=O)N1
- Ganglioside GM2 (d18:1/12:0) (MNXM1371871; chebi:177482), C61H109N3O26, charge 0, SMILES CCCCCCCCCCCCC/C=C/[C@@H](O)[C@H](CO[C@@H]1O[C@H](CO)[C@@H](O[C@@H]2O[C@H](CO)[C@H](O[C@@H]3O[C@H](CO)[C@H](O)[C@H](O)[C@H]3NC(C)=O)[C@H](O[C@]3(C(=O)O)C[C@H](O)[C@@H](NC(C)=O)C([C@H](O)[C@H](O)CO)O3)[C@H]2O)[C@H](O)[C@H]1O)NC(=O)CCCCCCCCCCC
- H(+) (MNXM1; mnx:PROTON), H, charge 1, SMILES [H+]

The same reaction in each source database:
- VMH GALGT2: UDP-N-acetyl-D-galactosamine(2-) + alpha-N-acetylneuraminosyl-(2->3)-beta-D-galactosyl-(1->4)-beta-D-glucosylceramide(1-) => h + UDP + N-acetyl-beta-D-galactosaminyl-(1->4)-[alpha-N-acetylneuraminosyl-(2->3)]-beta-D-galactosyl-beta-D-glucosyl-(11)-ceramide ani... 
- VMH HMR_0827: UDP-N-acetyl-D-galactosamine(2-) + alpha-N-acetylneuraminosyl-(2->3)-beta-D-galactosyl-(1->4)-beta-D-glucosylceramide(1-) => h + UDP + N-acetyl-beta-D-galactosaminyl-(1->4)-[alpha-N-acetylneuraminosyl-(2->3)]-beta-D-galactosyl-beta-D-glucosyl-(11)-ceramide ani...
